Homovanillic Acid
Danio rerio, Comparative Toxicogenomics Database, MeSH D006719

Effects on cell and tissue processes:
- [Glyphosate affects neurotransmitter metabolic process] which results in decreased abundance of Homovanillic Acid, in Optic Lobe, Nonmammalian (PMID 33220538)
- [Glyphosate affects neurotransmitter metabolic process] which results in decreased abundance of Homovanillic Acid, in Cerebellum (PMID 33220538)
- [Glyphosate affects neurotransmitter metabolic process] which results in increased abundance of Homovanillic Acid, in Telencephalon (PMID 33220538)
